Pathway figure: Summary of hGMPK's role in the cell
Paper: Solution structure and functional investigation of human guanylate kinase reveals allosteric networking and a crucial role for the enzyme in cancer. Nazimuddin Khan, et al. J Biol Chem. 2019 Aug 2;294(31):11920-11933. PMC6682748, F1

Caption: Summary of hGMPK's role in the cell. A, hGMPK is positioned at the junction of the de novo nucleotide synthesis and salvage pathways. The enzymes IMPDH () and GMPS () are biomolecular targets for inhibition and are part of the de novo nucleotide synthesis pathway. B, schematic of the hGMPK reaction cycle following a random sequential mechanism (, ).
